Reaction: UDP-N-acetyl-alpha-D-glucosamine (MNXM1104529) + Lysosomal-enzyme D-mannose (MNXM93557) = UMP (MNXM1104823) + Lysosomal-enzyme N-acetyl-D-glucosaminyl-phospho-D-mannose (MNXM737822)
Not balanced or not checked.
Compounds:
- UDP-N-acetyl-alpha-D-glucosamine (MNXM1104529; chebi:57705), C17H25N3O17P2, charge -2, SMILES CC(=O)N[C@H]1[C@@H](OP(=O)([O-])OP(=O)([O-])OC[C@H]2O[C@@H](N3C=CC(=O)NC3=O)[C@H](O)[C@@H]2O)O[C@H](CO)[C@@H](O)[C@@H]1O
- Lysosomal-enzyme D-mannose (MNXM93557; keggC:C03706), C6H11O6*, charge 0, SMILES [*]O[C@H]1O[C@H](CO)[C@@H](O)[C@H](O)[C@@H]1O
- UMP (MNXM1104823; chebi:57865), C9H11N2O9P, charge -2, SMILES O=C1C=CN([C@@H]2O[C@H](COP(=O)([O-])[O-])[C@@H](O)[C@H]2O)C(=O)N1
- Lysosomal-enzyme N-acetyl-D-glucosaminyl-phospho-D-mannose (MNXM737822; keggC:C04789), C14H25NO14P*, charge 0, SMILES [*]O[C@H]1O[C@H](COP(=O)(O)O[C@H]2O[C@H](CO)[C@@H](O)[C@H](O)[C@H]2NC(C)=O)[C@@H](O)[C@H](O)[C@@H]1O

The same reaction in each source database:
- KEGG: UDP-N-acetyl-alpha-D-glucosamine + Lysosomal-enzyme D-mannose <=> UMP + Lysosomal-enzyme N-acetyl-D-glucosaminyl-phospho-D-mannose

Names: UDP-N-acetyl-D-glucosamine:lysosomal-enzyme N-acetylglucosaminephosphotransferase; UDP-N-acetylglucosamine--lysosomal-enzyme N-acetylglucosaminephosphotransferase
EC numbers: 2.7.8.17 (UDP-N-acetylglucosamine--lysosomal-enzyme N-acetylglucosaminephosphotransferase)
Source identifiers: KEGG R04291
MetaNetX MNXR148636
